Compound: Esculin
KEGG compound C09264
Also called: Esculoside

## Properties
Formula: C15H16O9
Exact mass: 340.0794
Mol weight: 340.28

## Classification
Phytochemical compounds > Phenylpropanoids > Coumarins > Coumarins
Glycosides > O-glycosides > Coumarin glycosides

## Cross-references
CAS: 531-75-9
PubChem: 11455
ChEBI: 4853
KNApSAcK: C00002472
PDB-CCD: 7OU[PDBj]
J-GLOBAL: J6.981G
